Blocking Palmitoylation of Apelin Receptor Alleviates Morphine Tolerance in Neuropathic Cancer Pain
Blocking Palmitoylation of Apelin Receptor Alleviates Morphine Tolerance in Neuropathic Cancer Pain. Xiaoqing Fan, et al. Int J Biol Sci. 2024;20(1):47-60. PMC10750292, F6

Illustration of the crosstalk between APLNR palmitoylation and neuropathic cancer pain (NCP). During the occurrence and development of NCP, the expression of palmityltransferase ZDHHC9 increased, and palmitylated APLNR promoted its stability. The use of morphine can lead to the accumulation of the metabolite M3G in vivo, activating the ERK1/2 signaling pathway through APLNR, leading to the activation of microglia, release of inflammatory factors and, finally, formation of morphine tolerance.
